Kinetic measurements of one enzymatic reaction
Sulfolobus solfataricus: alcohol dehydrogenase (EC 1.1.1.1), adh (P39462). Source: A novel archaebacterial NAD+-dependent alcohol dehydrogenase. Purification and properties (PMID 3115775).
  forward direction; pH 8, 65 °C; concentration(unknown compound) 0.0005 to 0.001 mg/ml, kcat/Km(p-Anisaldehyde) 3.933e+05 M^-1 s^-1, kcat 0.9833 s^-1, concentration(NADH) 0.0001 M, Km(p-Anisaldehyde) 2.5e-06 M
  forward direction; pH 8, 65 °C; Km(NAD+) 3e-06 M, concentration(unknown compound) 0.0005 to 0.001 mg/ml, concentration(p-Anisaldehyde) 0.001 M, kcat 1.617 s^-1, kcat/Km(NAD+) 6.45e+05 M^-1 s^-1

Reaction: NADH + H+ + p-Anisaldehyde <-> NAD+ + 4-Methoxybenzyl alcohol (SABIO-RK)